# conserved oligomeric Golgi complex subunit 8
KEGG ortholog K20295
Symbol: COG8

Diseases:
Congenital disorders of glycosylation type II (H00119)

Functional classification:
KEGG Orthology (KO) > Brite Hierarchies > Protein families: genetic information processing > Membrane trafficking
Membrane trafficking > Endosome - Golgi transport > Tethering complex > Conserved oligomeric Golgi (COG) complex

Genes in model organisms:
Homo sapiens (human): COG8
Mus musculus (house mouse): Cog8
Drosophila melanogaster (fruit fly): Cog8
Caenorhabditis elegans (nematode): cogc-8
Saccharomyces cerevisiae (budding yeast): COG8
Arabidopsis thaliana (thale cress): AT5G11980
Rattus norvegicus (rat): Cog8
Danio rerio (zebrafish): cog8
Schizosaccharomyces pombe (fission yeast): cog8
Oryza sativa japonica (Japanese rice): 4352423

References:
Loh E and Hong W. Sec34 is implicated in traffic from the endoplasmic reticulum to the Golgi and exists in a complex with GTC-90 and ldlBp. J Biol Chem 277:21955-61 (2002) PMID:11929878
